UDP-N-acetyl-D-galactosamine + IV2Fuc-Lc4Cer <=> UDP + Type IA glycolipid
KEGG reaction R06167

Equation:
UDP-N-acetyl-D-galactosamine + IV2Fuc-Lc4Cer <=> UDP + Type IA glycolipid

Pathways:
* Glycosphingolipid biosynthesis - lacto and neolacto series (map00601)
* Metabolic pathways (map01100)

Enzymes:
* glycoprotein-fucosylgalactoside alpha-N-acetylgalactosaminyltransferase (EC 2.4.1.40)

Orthologs:
* histo-blood group ABO system transferase (ABO, K00709): human ABO
